Thioguanine Metabolism Pathway
Source: PathBank, through Pathway Commons. Organism: Homo sapiens.
Genes (1): HPRT1
Small molecules (3): 5-O-phosphono-alpha-D-ribofuranosyl diphosphate; 6-Thioguanosine monophosphate; tioguanine
Pathway Commons derived these pairs by rule from the database's reactions. Any PMIDs belong to those reactions, and may not test the pair.

Binary relations derived from the pathway's reactions:
- Each of 5-O-phosphono-alpha-D-ribofuranosyl diphosphate, tioguanine is consumed under control of HPRT1.
- Each of 5-O-phosphono-alpha-D-ribofuranosyl diphosphate, tioguanine is used to produce 6-Thioguanosine monophosphate.
- HPRT1 controls production of 6-Thioguanosine monophosphate.
- 5-O-phosphono-alpha-D-ribofuranosyl diphosphate reacts with tioguanine.